TRP-tRNAs (cpd28239) in ModelSEED biochemistry

formula C28H35N11O21P3R, charge -2; SMILES *OP(=O)(O)OC[C@H]1O[C@@H](n2ccc(N)nc2=O)[C@H](O)[C@@H]1OP(=O)([O-])OC[C@H]1O[C@@H](n2ccc(N)nc2=O)[C@H](O)[C@@H]1OP(=O)([O-])OC[C@H]1O[C@@H](n2cnc3c(N)ncnc32)[C@H](O)[C@@H]1O

Synonyms: a tRNATrp

MetaCyc TRP-tRNAs

Formed in:
- H2O + H+ + D-Tryptophanyl-tRNA-Trp <=> D-Tryptophan + TRP-tRNAs (rxn43167, EC 3.1.1.96)
Consumed in:
- ATP + L-Tryptophan + TRP-tRNAs <=> PPi + AMP + 2 H+ + Charged-TRP-tRNAs (rxn27394, EC 6.1.1.2)
- ATP + L-Tryptophan + TRP-tRNAs <=> PPi + AMP (rxn46484, EC 6.1.1.2)